ARV-771
Homo sapiens, Comparative Toxicogenomics Database, MeSH C000720760

ARV-771 results in decreased expression of mRNA:
- IGF2BP1, MYCN (PMID 37246217)

ARV-771 results in decreased expression of protein:
- IGF2BP1, MYCN (PMID 37246217)
